EC 1.14.19.25: acyl-lipid omega-3 desaturase (cytochrome b5) (BRENDA)
Synonyms: DELTA15 desaturase, endoplasmic reticulum-type omega-3 fatty acid desaturase, ER-type desaturase, FAD3, FAD3A, FAD3B, FAD3C, fatty acid desaturase 3, maw3, omefa3-desaturase, omega-3 desaturase, omega-3 FA desaturase, omega-3 fatty acid desaturase
MetaCyc pathways: alpha-linolenate biosynthesis I (plants and red algae); hydroxylated fatty acid biosynthesis (plants); icosapentaenoate biosynthesis VI (fungi); phospholipid desaturation

Sakuradani, E.; Abe, T.; Iguchi, K.; Shimizu, S. A novel fungal omega3-desaturase with wide substrate specificity from arachidonic acid-producing Mortierella alpina 1S-4 (2005), Appl. Microbiol. Biotechnol., 66, 648-654.
Organisms: Mortierella alpina, Mortierella alpina 1S-4
Protein: MAW3 (Q59J82) [Mortierella alpina, Mortierella alpina 1S-4]
Substrates and products: a dihomo-gamma-linolenoyl-[glycerolipid] + 2 ferrocytochrome b5 + O2 + 2 H+ -> a (8Z,11Z,14Z,17Z)-icosa-8,11,14,17-tetraenoyl-[glycerolipid] + 2 ferricytochrome b5 + 2 H2O ((8Z,11Z,14Z)-icosa-8,11,14-trienoyl-[glycerolipid] i.e. dihomo-linolenoyl-[glycerolipid]. Yeast transformant is grown in complete medium containing 0.1% of exogenous fatty acids and then the total fatty acid composition is analyzed by GLC. The enzyme accepts electrons from the microsomal cytochrome b5 or cytochrome b5 motif of another desaturases) [Mortierella alpina, Mortierella alpina 1S-4]; a gamma-linolenoyl-[glycerolipid] + 2 ferrocytochrome b5 + O2 + 2 H+ -> a stearidonoyl-[glycerolipid] + 2 ferricytochrome b5 + 2 H2O ((6Z,9Z,12Z)-octadeca-6,9,12-trienoyl-[glycerolipid] i.e. gamma-linolenoyl-[glycerolipid]. Yeast transformant is grown in complete medium containing 0.1% of exogenous fatty acids and then the total fatty acid composition is analyzed by GLC. The enzyme accepts electrons from the microsomal cytochrome b5 or cytochrome b5 motif of another desaturases; product: (6Z,9Z,12Z,15Z)-octadeca-6,9,12,15-tetraenoyl-[glycerolipid] i.e.stearidonoyl-[glycerolipid]) [Mortierella alpina, Mortierella alpina 1S-4]; a linoleoyl-[glycerolipid] + 2 ferrocytochrome b5 + O2 + 2 H+ -> an alpha-linolenoyl-[glycerolipid] + ferricytochrome b5 + 2 H2O ((9Z,12Z)-octadeca-9,12-dienoyl-[glycerolipid] i.e. linoleoyl-[glycerolipid]. Yeast transformant is grown in complete medium containing 0.1% of exogenous fatty acids and then the total fatty acid composition is analyzed by GLC. The enzyme accepts electrons from the microsomal cytochrome b5 or cytochrome b5 motif of another desaturases; product: (9Z,12Z,15Z)-octadeca-9,12,15-trienoyl-[glycerolipid] i.e. linolenoyl-[glycerolipid]) [Mortierella alpina, Mortierella alpina 1S-4]; an arachidonoyl-[glycerolipid] + 2 ferrocytochrome b5 + O2 + 2 H+ -> a (5Z,8Z,11Z,14Z,17Z)-icosa-5,8,11,14,17-pentaenoyl-[glycerolipid] + 2 ferricytochrome b5 + 2 H2O ((5Z,8Z,11Z,14Z)-icosa-5,8,11,14-tetraenoyl-[glycerolipid] i.e. arachidonoyl-[glycerolipid]. Yeast transformant is grown in complete medium containing 0.1% of exogenous fatty acids and then the total fatty acid composition is analyzed by GLC. The enzyme accepts electrons from the microsomal cytochrome b5 or cytochrome b5 motif of another desaturases) [Mortierella alpina, Mortierella alpina 1S-4]; the enzyme shows no DELTA12-desaturase, DELTA6-desaturase or DELTA5-desaturase activity [Mortierella alpina, Mortierella alpina 1S-4]
Cloning: expression in Saccharomyces cerevisiae [Mortierella alpina]
Names used: maw3 [Mortierella alpina]; omega3-desaturase (ambiguous) [Mortierella alpina]

Browse, J.; McConn, M.; James, D. Jr.; Miquel, M. Mutants of Arabidopsis deficient in the synthesis of alpha-linolenate. Biochemical and genetic characterization of the endoplasmic reticulum linoleoyl desaturase (1993), J. Biol. Chem., 268, 16345-16351.
Organisms: Arabidopsis thaliana
Natural substrates and products: a linoleoyl-[glycerolipid] + 2 ferrocytochrome b5 + O2 + 2 H+ -> an alpha-linolenoyl-[glycerolipid] + ferricytochrome b5 + 2 H2O
Function: malfunction (accumulation of linoleoyl (18:2) groups at the expense of linolenoyl groups (18:3) is the only substantial difference in membrane lipid biosynthesis in leaves and roots of fad3-2 plants relative to wild type)
Localisation: endoplasmic reticulum
Source tissue: leaf
Names used: FAD3

Arondel, V.; Lemieux, B.; Hwang, I.; Gibson, S.; Goodman, H.M.; Somerville, C.R. Map-based cloning of a gene controlling omega-3 fatty acid desaturation in Arabidopsis (1992), Science, 258, 1353-1355.
Organisms: Brassica napus
Protein: FAD3 (P48624)
Cloning: isolation of a gene and functionally complementation of a mutant of Arabidopsis deficient in omega-3 unsaturated fatty acids
Names used: FAD3; omega-3 desaturase (ambiguous)

Singer, S.; Weselake, R.; Rahman, H. Development and characterization of low alpha-linolenic acid Brassica oleracea lines bearing a novel mutation in a class a FATTY ACID DESATURASE 3 gene (2014), BMC Genet., 15, 94.
Organisms: Brassica oleracea
Protein: Brassica oleracea var. alboglabra
Natural substrates and products: linoleoyl-[glycerolipid] + 2 ferrocytochrome b5 + O2 + 2 H+ -> alpha-linolenoyl-[glycerolipid] + 2 ferricytochrome b5 + 2 H2O
Cofactors: cytochrome b5
Source tissue: seed
Variants: a mutant protein lacking 110 amino acids at its C terminus exhibits a drastic decline in its DELTA-15 desaturase activity compared to the wild type protein
Names used: DELTA15 desaturase; FAD3; fatty acid desaturase 3

Bilyeu, K.; Gillman, J.; LeRoy, A. Novel FAD3 mutant allele combinations produce soybeans containing 1% linolenic acid in the seed oil (2011), Crop Sci., 51, 259-264.
Organisms: Glycine max
Cofactors: cytochrome b5
Source tissue: leaf; seed
Variants: food industry (combinations of mutations in the three FAD3 enzyme genes are capable of producing soybean seeds containing only 1% linolenic acid in the seed oil)
Names used: FAD3; omega-3 fatty acid desaturase

Hamada, T.; Kodama, H.; Nishimura, M.; Iba, K. Cloning of a cDNA encoding tobacco omega-3 fatty acid desaturase (1994), Gene, 147, 293-294.
Organisms: Nicotiana tabacum
Protein: FAD3 (P48626) (cv. SRl, gene fad3)
Localisation: microsome
Source tissue: leaf; tissue expression analysis of gene fad3, overview; root
Cloning: gene fad3, DNA and amino acid sequence determination and analysis
Names used: FAD3; omega-3 FA desaturase; omega-3 fatty acid desaturase

Savile, C.; Reed, D.; Meesapyodsuk, D.; Covello, P.; Buist, P. Cryptoregiochemistry of a Brassica napus fatty acid desaturase (FAD3): A kinetic isotope effect study (2001), J. Chem. Soc. Perkin Trans. I, 2001, 1116-1121.
Organisms: Brassica napus
Natural substrates and products: linoleoyl-[glycerolipid] + 2 ferrocytochrome b5 + O2 + 2 H+ -> alpha-linolenoyl-[glycerolipid] + 2 ferricytochrome b5 + 2 H2O
Cofactors: cytochrome b5
Cloning: expressed in Saccharomyces cerevisiae
Names used: FAD3; omega-3 desaturase

Khadake, R.; Khonde, V.; Mhaske, V.; Ranjekar, P.; Harsulkar, A. Functional and bioinformatic characterisation of sequence variants of Fad3 gene from flax (2011), J. Sci. Food Agric., 91, 2689-2696.
Organisms: Linum usitatissimum
Protein: cultivar NL260
Substrates and products: arachidonic acid + 2 ferrocytochrome b5 + O2 + 2 H+ -> eicosapentaenoic acid + 2 ferricytochrome b5 + 2 H2O; omega-6 linoleic acid + 2 ferrocytochrome b5 + O2 + 2 H+ -> linolenic acid + 2 ferricytochrome b5 + 2 H2O (best substrate)
Cofactors: cytochrome b5
Cloning: expressed in Saccharomyces cerevisiae strain InvSc1
Names used: DELTA15 desaturase; FAD3

Radovanovic, N.; Thambugala, D.; Duguid, S.; Loewen, E.; Cloutier, S. Functional characterization of flax fatty acid desaturase FAD2 and FAD3 isoforms expressed in yeast reveals a broad diversity in activity (2014), Mol. Biotechnol., 56, 609-620.
Organisms: Linum usitatissimum
Natural substrates and products: linoleoyl-[glycerolipid] + 2 ferrocytochrome b5 + O2 + 2 H+ -> alpha-linolenoyl-[glycerolipid] + 2 ferricytochrome b5 + 2 H2O
Cofactors: cytochrome b5
Cloning: expressed in Saccharomyces verevisiae strain InvSc1
Names used: DELTA15 desaturase; FAD3; FAD3A (isoform); FAD3B (isoform); fatty acid desaturase 3

Matsuda, O.; Watanabe, C.; Iba, K. Hormonal regulation of tissue-specific ectopic expression of an Arabidopsis endoplasmic reticulum-type omega-3 fatty acid desaturase (FAD3) gene (2001), Planta, 213, 833-840.
Organisms: Arabidopsis thaliana, Arabidopsis thaliana Col-0
Protein: FAD3 (P48623) (gene fad3) [Arabidopsis thaliana, Arabidopsis thaliana Col-0]
Function: metabolism (regulation of the enzyme through synergistic and antagonistic hormonal interactions, overview) [Arabidopsis thaliana]; fatty acid profile of wild-type and fad3 mutant roots in response to several plant hormones, overview [Arabidopsis thaliana]
Expression: up-regulated (auxin and cytokinin induce the enzyme expression ectopically in roots when applied during vegetative growth but not during repoductive growth or germination, the induction is repressed by abscisic acid) [Arabidopsis thaliana]
Localisation: endoplasmic reticulum [Arabidopsis thaliana]
Source tissue: flower (floral organs) [Arabidopsis thaliana]; tissue-specific expression, overview [Arabidopsis thaliana]; root [Arabidopsis thaliana]; stem (vegetative shoot meristem) [Arabidopsis thaliana]
Cloning: gene fad3, recombinant expression of a fad3-LUC fusion construct in Arabidopsis thaliana plants through trabsfection with Agrobacterium tumefaciens strain C58 pGV3850 [Arabidopsis thaliana]
Names used: endoplasmic reticulum-type omega-3 fatty acid desaturase [Arabidopsis thaliana]; ER-type desaturase [Arabidopsis thaliana]; FAD3 [Arabidopsis thaliana]

Zhang, H.; Bi, Y.; Liu, Z.; Shan, L. Heterologous expression of two Glycine max omega-3 fatty acid desaturases in Saccharomyces cerevisiae (2009), Russ. J. Plant Physiol., 56, 569-574.
Organisms: Glycine max
Protein: FAD3B (Q84X83), FAD3A (Q84X84), FAD3C (Q9FXK9) (FAD3B (Q84X83): isoform FAD3B; cultivar Qihuang 29; FAD3A (Q84X84): isoform FAD3A; cultivar Qihuang 29; FAD3C (Q9FXK9): isoform FAD3C; cultivar Qihuang 29)
Natural substrates and products: linoleoyl-[glycerolipid] + 2 ferrocytochrome b5 + O2 + 2 H+ -> alpha-linolenoyl-[glycerolipid] + 2 ferricytochrome b5 + 2 H2O
Cofactors: cytochrome b5
Localisation: microsome
Source tissue: seed
Cloning: expressed in Saccharomyces cerevisiae strain K601
Names used: FAD3A (isoform); FAD3B (isoform); FAD3C (isoform); omega-3 fatty acid desaturase

Lau, C.; Loh, S.; Aziz, A.; Cha, T. Effects of disrupted omega-3 desaturase gene construct on fatty acid composition and expression of four fatty acid biosynthetic genes in transgenic Chlorella vulgaris (2017), Algal Res., 26, 143-152 .
Organisms: Chlorella vulgaris, Chlorella vulgaris UMT-M1
Protein: A0A1L4BMI8 [Chlorella vulgaris, Chlorella vulgaris UMT-M1]
Function: physiological function (the omega-3 FAD gene expression product and its enzymatic product C18:3n3 are crucial to the microalgae cell system) [Chlorella vulgaris]
Variants: omega-3 FAD gene disruption and stable recombinant expression of the gene in Chlorella vulgaris strain UMT-M1 via Agrobacterium-mediated transformation. Effects of disrupted omega-3 desaturase gene construct on fatty acid composition and expression of four fatty acid biosynthetic genes in transgenic Chlorella vulgaris, overview. The wild-type and transgenic mutant lines cultured under nitrate-deficient media display no significant differences. Re-emergence of the omega-3 FAD mRNA transcript subsequent to six months of cell culture maintenance [Chlorella vulgaris]
Cloning: gene omega-3 FAD, genetic structure with endogenous gene and native promoter, recombinant expression of the disrupted omega-3 FAD gene in Chlorella vulgaris via Agrobacterium-mediated transformation, real-time PCR and RT-PCR enzyme expression analysis [Chlorella vulgaris]
Names used: omega-3 desaturase [Chlorella vulgaris]; omega-3 FAD [Chlorella vulgaris]

Pan, J.; Zhou, S.; Xiang, R.; Zhao, Z.; Liu, S.; Ding, N.; Gong, S.; Lin, Y.; Li, X.; Bai, X.; Li, F.; Zhao, A.Z. An OMEGA-3 fatty acid desaturase-expressing gene attenuates prostate cancer proliferation by cell cycle regulation (2017), Oncol. Lett., 13, 3717-3721 .
Organisms: Saprolegnia diclina
Protein: sdd17 (Q6UB73)
Substrates and products: arachidonoyl-[glycerolipid] + 2 ferrocytochrome b5 + O2 + 2 H+ -> eicosapentaenoyl-[glycerolipid] + 2 ferricytochrome b5 + 2 H2O
Function: physiological function (OMEGA-3 fatty acid desaturase converts exogenous arachidonic acid, an OMEGA-6 PUFA, into eicosapentaenoic acid (EPA). Gene sdd17 from EPA-rich fungus is expressed at high levels and increases OMEGA-3 fatty acid concentrations in mammalian cells)
pH optimum: 8 (assay at)
Temperature optimum: 37 °C (assay at)
Cloning: gene sdd17, recombinant exression of codon-otimized gene in human VCaP prostate cancer cells by lentiviral tranfection using the the PLJM1 lentivirus vector, which allows the endogenous production of OMEGA-3 polyunsaturated fatty acids (PUFAs), quantitative RT-PCR expression analysis
Application: medicine (consuming high levels of long-chain OMEGA-3 polyunsaturated fatty acids (PUFAs) is been shown to reduce prostate cancer risk and increase chemotherapy sensitivity in humans)
Names used: msdd17; omega-3 fatty acid desaturase; sdd17

Wang, H.; Yu, C.; Tang, X.; Zhu, Z.; Ma, N.; Meng, Q. A tomato endoplasmic reticulum (ER)-type omega-3 fatty acid desaturase (LeFAD3) functions in early seedling tolerance to salinity stress (2014), Plant Cell Rep., 33, 131-142 .
Organisms: Solanum lycopersicum
Protein: cv. Zhonshu 4
Function: physiological function (tomato endoplasmic reticulum-type omega-3 fatty acid desaturase functions in early seedling tolerance to salinity stress)
Expression: down-regulated (salt stress suppresses the growth of wild-type and FAD3-antisense plants to a higher extent than that in FAD3-sense plants)
Localisation: endoplasmic reticulum
Source tissue: seedling
Variants: generation of transgenic FAD3-antisense and FAD3-sense plants, penotypes, overview
Cloning: gene fad3, overexpression of sense and antisense FAD3 sequences under control of the CaMV 35S promoter, quantitative reverse transcription-PCR enzyme expression analysis, LeFAD3 overexpression enhances the tolerance of early seedlings to salinity stress. Reduced oxidative damage in LeFAD3 overexpression tomato plants under salt stress, with altered ratio of 18:3/18:2 compared to wild-type. Change in leaf cell ultrastructure under salt stress in wild-type and mutant leaves
Names used: endoplasmic reticulum-type omega-3 fatty acid desaturase; ER-type omega-3 fatty acid desaturase; LeFAD3

Lee, K.R.; Lee, Y.; Kim, E.H.; Lee, S.B.; Roh, K.H.; Kim, J.B.; Kang, H.C.; Kim, H.U. Functional identification of oleate 12-desaturase and omega-3 fatty acid desaturase genes from Perilla frutescens var. frutescens (2016), Plant Cell Rep., 35, 2523-2537 .
Organisms: Perilla frutescens var. frutescens
Protein: fad3 (Q8VWX1), FAD3 (Q9ZPP7) (fad3 (Q8VWX1): FAD3-2; cv. Dayudeulkkae; FAD3 (Q9ZPP7): FAD3-1 or FAD3b; cv. Dayudeulkkae)
Function: the enzyme contains the conserved His box of plant omega-3 FA desaturase. One amino acid residue, Asn or Ser, is different at 61 position of PfrFAD3-1 and PfrFAD3-2, respectively. Both PfrFAD3-1 and -2 have the function of omega-3 FA desaturases
Localisation: chloroplast; endoplasmic reticulum membrane; subcellular localization analysis, overview
Source tissue: leaf; expression pattern analysis, fatty acid profiles of perilla leaves and mature seeds, overview; expression pattern analysis, fatty acid profiles of perilla leaves and mature seeds, overview. No expression in stem, root, and flower; seed (high activity and/or abundant expression in developing seeds); seedling
Cloning: gene fad3-1, DNA and amino acid sequence determination and analysis, single gene, transcriptome analysis, sequence comparisons of fad genes, phylogenetic analysis, quantitative real-time and RT-PCR expression analysis, recombinant expression in Saccharomyces cerevisiae strain INVSc1; gene fad3-2, DNA and amino acid sequence determination and analysis, single gene, transcriptome analysis, sequence comparisons of fad genes, phylogenetic analysis, quantitative real-time and RT-PCR expression analysis, recombinant expression in Saccharomyces cerevisiae strain INVSc1
Names used: ER-localized omega-3 FA desaturase; FAD3; FAD3-1; FAD3-2; omega-3 FA desaturase; omega-3 fatty acid desaturase; PfrFAD3

Bhattacharya, S.; Chattopadhyaya, B.; Koduru, L.; Das, N.; Maiti, M. Heterologous expression of Brassica juncea microsomal omega-3 desaturase gene (BjFad3) improves the nutritionally desirable omega-6 omega-3 fatty acid ratio in rice bran oil (2014), Plant Cell Tissue Organ Cult., 119, 117-129 .
Organisms: Brassica juncea
Protein: Fad3 (E0A920)
Localisation: membrane (transmembrane domains analysis); microsome
Source tissue: seedling
Variants: seed fatty acid profiles of tobacco showing alteration in transgenic lines compared to the untransformed control, analysis of transgenic rice seed fatty acid profiles, overview
Subunits: x * 43000, about, sequence calculation
Cloning: gene fad3, DNA and amino acid sequence determination and analysis, sequence comparisons, recombinant plamid pCAM::Nap-BjFad3-NOS is introduced into Agrobacterium tumefaciens strain LBA4404/VirGN54D by freeze-thaw method and then used for transformation of Escherichia coli strain DH10B and of Nicotiana tabacum explant, recombinant ectopic expression analysis in leaves of transgenic plants, recombinant expression of the enzyme in transgenic Oryza sativa plants, semi-quantitative RT-PCR expression analysis
Names used: BjFad3; FAD3; omega-3 desaturase

Soltani Gishini, M.F.; Zebarjadi, A.; Abdoli-Nasab, M.; Jalali Javaran, M.; Kahrizi, D.; Hildebrand, D. Endoplasmic reticulum retention signaling and transmembrane channel proteins predicted for oilseed omega3 fatty acid desaturase 3 (FAD3) genes (2020), Funct. Integr. Genomics, 20, 433-458.
Organisms: Brassica napus, Camelina sativa, Cannabis sativa, Carthamus tinctorius, Crambe hispanica subsp. abyssinica, Glycine max, Gossypium hirsutum, Helianthus annuus, Linum usitatissimum, Olea europaea, Perilla frutescens, Ricinus communis, Salvia hispanica, Vernicia fordii
Protein: A0A481P855 [Brassica napus]; A0A346QRU6 [Camelina sativa]; A0A088MER7 [Cannabis sativa]; I6MCN8 [Carthamus tinctorius]; A0A125R3R5 [Crambe hispanica subsp. abyssinica]; FAD3 (P48625) [Glycine max]; FAD3-1 (A0A075T3M7) [Gossypium hirsutum]; fad3 (I3QMS2) [Helianthus annuus]; FAD3A (Q3SAG0) [Linum usitatissimum]; Q0PMN6 [Olea europaea]; FAD3 (Q9ZPP7) [Perilla frutescens]; B9SI38 [Ricinus communis]; A0A1Z1EC53 [Salvia hispanica]; Fad3 (Q9ZTP7) [Vernicia fordii]
Natural substrates and products: linoleoyl-[glycerolipid] + 2 ferrocytochrome b5 + O2 + 2 H+ -> alpha-linolenoyl-[glycerolipid] + 2 ferricytochrome b5 + 2 H2O [Salvia hispanica, Gossypium hirsutum, Vernicia fordii, Ricinus communis, Linum usitatissimum, Carthamus tinctorius, Helianthus annuus, Crambe hispanica subsp. abyssinica, Brassica napus, Camelina sativa, Glycine max, Olea europaea]; linoleoyl-[glycerolipid] + 2 ferrocytochrome b5 + O2 + 2 H+ -> alpha-linolenoyl-[glycerolipid] + ferricytochrome b5 + 2 H2O [Camelina sativa, Glycine max, Olea europaea, Linum usitatissimum, Ricinus communis, Vernicia fordii, Gossypium hirsutum, Salvia hispanica, Cannabis sativa, Perilla frutescens, Carthamus tinctorius, Helianthus annuus, Crambe hispanica subsp. abyssinica, Brassica napus]
Cofactors: cytochrome b5 [Camelina sativa, Glycine max, Olea europaea, Linum usitatissimum, Ricinus communis, Vernicia fordii, Gossypium hirsutum, Salvia hispanica, Cannabis sativa, Perilla frutescens, Carthamus tinctorius, Helianthus annuus, Crambe hispanica subsp. abyssinica, Brassica napus]
Metals and ions: Fe2+ (required) [Brassica napus, Camelina sativa, Cannabis sativa, Carthamus tinctorius, Crambe hispanica subsp. abyssinica, Glycine max, Gossypium hirsutum, Helianthus annuus, Linum usitatissimum, Olea europaea, Perilla frutescens, Ricinus communis, Salvia hispanica, Vernicia fordii]
Function: evolution (phylogeny tree based on neighbor-joining tree, cluster analysis of FAD3 sequences, phylogenetic comparison of FAD3 genes in oilseeds, overview) [Camelina sativa, Glycine max, Olea europaea, Linum usitatissimum, Ricinus communis, Vernicia fordii, Gossypium hirsutum, Salvia hispanica, Cannabis sativa, Perilla frutescens, Crambe hispanica subsp. abyssinica, Brassica napus]; evolution (phylogeny tree based on neighbor-joining tree, phylogenetic comparison of FAD3 genes in oilseeds, cluster analysis of FAD3 sequences, overview) [Carthamus tinctorius, Helianthus annuus]; metabolism (the enzyme is a transmembrane protein that can convert omega6 to omega3 fatty acids and may simultaneously act as a potassium ion channel in the endoplasmic reticulum) [Salvia hispanica, Gossypium hirsutum, Vernicia fordii, Ricinus communis, Linum usitatissimum, Carthamus tinctorius, Helianthus annuus, Crambe hispanica subsp. abyssinica, Brassica napus, Camelina sativa, Glycine max, Olea europaea]; three conserved motifs of histidine boxes exist in the membrane bound of delta-15 desaturase, both in microsome and plastid: GHDCGHGSFS, XWRXSHRTHHXNXG, and HVXHHXFXQ. Secondary structure prediction and N/C terminus signal prediction, overview [Camelina sativa, Glycine max, Olea europaea, Linum usitatissimum, Vernicia fordii, Cannabis sativa, Perilla frutescens, Carthamus tinctorius, Crambe hispanica subsp. abyssinica, Brassica napus]; three conserved motifs of histidine boxes exist in the membrane bound of delta-15 desaturase, both in microsome and plastid: GHDCGHGSFS, XWRXSHRTHHXNXG, and HVXHHXFXQ. The Ricinus communis enzyme is the only oilseed enzyme containing plastid targeting sequences [Ricinus communis]; three conserved motifs of histidine boxes exist in the membrane bound of delta-15 desaturase, both in microsome and plastid: GHDCGHGSFS, XWRXSHRTHHXNXG, and HVXHHXFXQSecondary structure prediction and N/C terminus signal prediction, overview [Gossypium hirsutum, Salvia hispanica]; three conserved motifs of histidine boxes exist in the membrane bound of delta-15 desaturase, both in microsome and plastid: GHDCGHGSFS, XWRXSHRTHHXNXG, and HVXHHXFXQ. The enzyme from Helianthus annuus contains a secretory pathway signal peptide. Secondary structure prediction and N/C terminus signal prediction, overview [Helianthus annuus]; three-dimensional modeling [Brassica napus]
Localisation: chloroplast (the Ricinus communis enzyme is the only oilseed enzyme containing plastid targeting sequences) [Ricinus communis]; endoplasmic reticulum [Glycine max, Olea europaea, Ricinus communis, Gossypium hirsutum, Salvia hispanica, Vernicia fordii, Linum usitatissimum, Carthamus tinctorius, Helianthus annuus, Crambe hispanica subsp. abyssinica, Brassica napus, Camelina sativa]; extracellular (the enzyme from Helianthus annuus contains a secretory pathway signal peptide) [Helianthus annuus]; membrane (the enzyme contains 3 transmembrane domains) [Camelina sativa, Ricinus communis, Vernicia fordii, Gossypium hirsutum, Salvia hispanica, Cannabis sativa, Perilla frutescens, Carthamus tinctorius, Crambe hispanica subsp. abyssinica]; membrane (the enzyme contains 4 transmembrane domains) [Glycine max, Olea europaea]; membrane (the enzyme contains 1 transmembrane domain) [Linum usitatissimum, Helianthus annuus]; membrane (the enzyme contains 5 transmembrane domains) [Brassica napus]; microsome [Carthamus tinctorius]
Source tissue: seed [Camelina sativa, Glycine max, Olea europaea, Linum usitatissimum, Ricinus communis, Vernicia fordii, Gossypium hirsutum, Salvia hispanica, Cannabis sativa, Perilla frutescens, Carthamus tinctorius, Helianthus annuus, Crambe hispanica subsp. abyssinica, Brassica napus]
Cloning: gene FAD3, DNA and amino acid sequence analysis and comparisons, seed-specific FAD3 expression is controlled by cis-regulatory elements in its promoter and enhancers in the 5'UTR intron [Cannabis sativa, Carthamus tinctorius, Crambe hispanica subsp. abyssinica, Glycine max, Gossypium hirsutum, Helianthus annuus, Linum usitatissimum, Olea europaea, Perilla frutescens, Ricinus communis, Salvia hispanica, Vernicia fordii]; gene FAD3, DNA and amino acid sequence analysis and comparisons, seed-specific FAD3 expression is controlled by cis-regulatory elements in its promoter and enhancers in the 5'UTR intron, subcloning in Escherichia coli strain DH5alpha. Cis-regulatory elements in BnFAD3 promoter, overview [Brassica napus]; gene FAD3, DNA and amino acid sequence analysis and comparisons, subcloning in Escherichia coli strain DH5alpha [Camelina sativa]
Names used: DELTA 15 desaturase (UniProt) [Cannabis sativa]; delta-15 desaturase [Camelina sativa, Glycine max, Olea europaea, Linum usitatissimum, Ricinus communis, Vernicia fordii, Gossypium hirsutum, Salvia hispanica, Cannabis sativa, Perilla frutescens, Carthamus tinctorius, Helianthus annuus, Crambe hispanica subsp. abyssinica, Brassica napus]; delta-15 fatty acid desaturase 3 [Gossypium hirsutum]; FAD3 [Camelina sativa, Glycine max, Olea europaea, Linum usitatissimum, Ricinus communis, Vernicia fordii, Gossypium hirsutum, Salvia hispanica, Cannabis sativa, Perilla frutescens, Carthamus tinctorius, Helianthus annuus, Crambe hispanica subsp. abyssinica, Brassica napus]; FAD3-1 (UniProt) [Gossypium hirsutum]; FAD3-1A (UniProt) [Gossypium hirsutum]; fatty acid desaturase 3 isoform 1 (UniProt) [Salvia hispanica]; omega3 desaturase [Salvia hispanica, Gossypium hirsutum, Vernicia fordii, Ricinus communis, Linum usitatissimum, Carthamus tinctorius, Helianthus annuus, Crambe hispanica subsp. abyssinica, Brassica napus, Camelina sativa, Glycine max, Olea europaea]; omega3 fatty acid desaturase 3 [Camelina sativa, Glycine max, Olea europaea, Linum usitatissimum, Ricinus communis, Vernicia fordii, Gossypium hirsutum, Salvia hispanica, Cannabis sativa, Perilla frutescens, Carthamus tinctorius, Helianthus annuus, Crambe hispanica subsp. abyssinica, Brassica napus]